Gene list: DINNENY_STE-RADIAL_FE-DEPRIVATION_DN
Species: Arabidopsis thaliana
Database: PlantGSEA
Description: Significant down-regulation in  STE of radial  in response to iron-deprivation (Table S2 PubmedID:18436742)

Little is known about the way developmental cues affect how cells interpret their environment. We characterized the transcriptional response to high salinity of different cell layers and developmental stages of the Arabidopsis root and found that transcriptional responses are highly constrained by developmental parameters. These transcriptional changes lead to the differential regulation of specific biological functions in subsets of cell layers, several of which correspond to observable physiological changes. We showed that known stress pathways primarily control semiubiquitous responses and used mutants that disrupt epidermal patterning to reveal cell-layer¨Cspecific and inter¨Ccell-layer effects. By performing a similar analysis using iron deprivation, we identified common cell-type¨Cspecific stress responses and revealed the crucial role the environment plays in defining the transcriptional outcome of cell-fate decisions
Authors: Liming Lai and Xijin Ge
Collection: Literature

Genes (14):
AT2G02160, AT2G44640, AT3G06130, AT3G20240, AT3G21540, AT3G59460, AT5G05450, AT5G19090, EMB2753, ENODL10, ESC, GRF1, NSN1, WRI1
